Propanoyl-CoA degradation in Rhizobium meliloti (strain 1021) (Ensifer meliloti) (Sinorhizobium meliloti)

Class: Metabolic intermediate metabolism

Sub-pathway: succinyl-CoA from propanoyl-CoA
Step 3 of 3: Methylmalonyl-CoA mutase, gene bhbA (RB1449), UniProt O86028, EC 5.4.99.2
  (R)-methylmalonyl-CoA = succinyl-CoA [RHEA:22888] PMID:12844209, PMID:9889346
  Cofactors: adenosylcob(III)alamin, a monovalent cation
  Evidence for the pathway: curator inference
